# 1,4-Dichlorobenzene degradation (ec00627)

Organism: Escherichia coli K-12 MG1655
Source: ECMDB

## Proteins
2-keto-4-pentenoate hydratase (mhpD, b0350, P77608); 4-hydroxy-2-oxovalerate aldolase (mhpE, b0352, P51020); Acetate CoA-transferase subunit alpha (atoD, b2221, P76458); Acetate CoA-transferase subunit beta (atoA, b2222, P76459); Acylphosphatase (yccX, b0968, P0AB65); Alkaline phosphatase (phoA, b0383, P00634); Class B acid phosphatase (aphA, b4055, P0AE22); Fatty acid oxidation complex subunit alpha (fadB, b3846, P21177); Fatty acid oxidation complex subunit alpha_ (fadJ, b2341, P77399); Periplasmic AppA protein (appA, b0980, P07102); Probable enoyl-CoA hydratase paaF (paaF, b1393, P76082); Probable enoyl-CoA hydratase paaG (paaG, b1394, P77467); Putative carboxymethylenebutenolidase (ysgA, b3830, P56262)

## Metabolites
2-Aminobenzoic acid; 2-Hydroxy-2,4-pentadienoate; 2-Maleylacetate; 2-Pyrocatechuic acid; 3-Hydroxy-5-oxohexanoate; 3-Hydroxy-5-oxohexanoyl-CoA; 3-Hydroxyanthranilic acid; 4-Hydroxy-2-oxopentanoate; 4-Hydroxybenzoic acid; 4-Nitrophenol; Acetic acid; Acetyl-CoA; Benzoyl phosphate; Carboxylate; Cis-4-Carboxymethylenebut-2-en-4-olide; Crotonoyl-CoA; Gallic acid; Hydroquinone; Orthophosphoric monoester; Phosphate; Pyrocatechol; Water; p-Aminobenzoic acid; trans-2,3-Dehydroacyl-CoA

## Reactions of these enzymes among the pathway's metabolites
1. Acetyl-CoA + 3-Hydroxy-5-oxohexanoate => Acetic acid + 3-Hydroxy-5-oxohexanoyl-CoA; enzyme: Acetate CoA-transferase subunit alpha (atoD), Acetate CoA-transferase subunit beta (atoA)
2. Water <=> Carboxylate + Phosphate (R00539); enzyme: Acylphosphatase (yccX)